Lipopolysaccharide biosynthesis in Aliivibrio salmonicida (strain LFI1238) (Vibrio salmonicida (strain LFI1238))

Class: Bacterial outer membrane biogenesis

Member: 2-dehydro-3-deoxyphosphooctonate aldolase, gene kdsA (VSAL_I0794), UniProt B6EHH9, EC 2.5.1.55
  D-arabinose 5-phosphate + phosphoenolpyruvate + H2O = 3-deoxy-alpha-D-manno-2-octulosonate-8-phosphate + phosphate [RHEA:14053]
  Location: Cytoplasm
  Evidence for the pathway: by sequence model
Member: 3-deoxy-manno-octulosonate cytidylyltransferase, gene kdsB (VSAL_II0732), UniProt B6ES02, EC 2.7.7.38
  3-deoxy-alpha-D-manno-oct-2-ulosonate + CTP = CMP-3-deoxy-beta-D-manno-octulosonate + diphosphate [RHEA:23448]
  Location: Cytoplasm
  Evidence for the pathway: by sequence model
